MNXR154152: Aldose1epimerase-likeprotein

Reaction: A DASH D DASH glucose c (MNXM1092489) = B DASH D DASH glucose c (MNXM1092590)
Not balanced or not checked.
Compounds:
- A DASH D DASH glucose c (MNXM1092489; biggM:a_D_glucose)
- B DASH D DASH glucose c (MNXM1092590; biggM:b_D_glucose)

The same reaction in each source database:
- BiGG A1Eg (Aldose1epimerase-likeprotein): B DASH D DASH glucose c = A DASH D DASH glucose c
